A drug

[Properties]
Formula: C20H25NO4
Exact mass: 343.1784
Mol weight: 343.42

[Efficacy]
Antiasthmatic, Anti-inflammatory, Phosphodiesterase IV inhibitor

[Targets]
PDE4

[Pathways of the targets]
cAMP signaling pathway (hsa04024)

This drug is Cilomilast (JAN/USAN/INN).
KEGG drug D01704
Also called: Ariflo (TN)

[Classification]
Target-based classification of drugs > Enzymes > Hydrolases (EC3) > Phosphodiesterases > PDE4

[Comment]
Treatment of asthma, COPD, arthritis, atopic dermatitis, and multiple sclerosis

[Cross-references]
CAS: 153259-65-5
PubChem: 7848767
LigandBox: D01704
J-GLOBAL: J949.726I
